Pathway: proteasomal Pup-dependent pathway
Organism: Streptomyces scabiei (strain 87.22)

Class: Protein degradation

Member: Proteasome-associated ATPase, gene arc (SCAB_73441), UniProt C9Z319
  Function: ATPase which is responsible for recognizing, binding, unfolding and translocation of pupylated proteins into the bacterial 20S proteasome core particle. May be essential for opening the gate of the 20S proteasome via an interaction with its C-terminus, thereby allowing substrate entry and access to the site of proteolysis. Thus, the C-termini of the proteasomal ATPase may function like a 'key in a lock' to induce gate opening and therefore regulate proteolysis.
  Evidence for the pathway: by sequence model
Member: Pup--protein ligase, gene pafA (SCAB_73511), UniProt C9Z4D4, EC 6.3.1.19
  ATP + [prokaryotic ubiquitin-like protein]-L-glutamate + [protein]-L-lysine = ADP + phosphate + N(6)-([prokaryotic ubiquitin-like protein]-gamma-L-glutamyl)-[protein]-L-lysine.
  Evidence for the pathway: by sequence model
Member: Proteasome subunit alpha, gene prcA (SCAB_73481), UniProt C9Z4D1
  Regulation: The formation of the proteasomal ATPase ARC-20S proteasome complex, likely via the docking of the C-termini of ARC into the intersubunit pockets in the alpha-rings, may trigger opening of the gate for substrate entry. Interconversion between the open-gate and close-gate conformations leads to a dynamic regulation of the 20S proteasome proteolysis activity.
  Location: Cytoplasm
  Function: Component of the proteasome core, a large protease complex with broad specificity involved in protein degradation.
  Evidence for the pathway: by sequence model
Member: Proteasome subunit beta, gene prcB (SCAB_73471), UniProt C9Z4D0, EC 3.4.25.1
  Cleavage of peptide bonds with very broad specificity.
  Regulation: The formation of the proteasomal ATPase ARC-20S proteasome complex, likely via the docking of the C-termini of ARC into the intersubunit pockets in the alpha-rings, may trigger opening of the gate for substrate entry. Interconversion between the open-gate and close-gate conformations leads to a dynamic regulation of the 20S proteasome proteolysis activity.
  Location: Cytoplasm
  Evidence for the pathway: by sequence model
